Organism: Homo sapiens

Regulation collected from pathway and interaction resources:
ATM (Serine-protein kinase ATM) acts on [this gene product] [SPIKE; PMID 17525332]
Signalling regulators without a cited paper, each activates [this gene product]: STK17A [Wang]
AR (Androgen receptor) regulates transcription of [this gene product] [HTRIdb; PMID 20610535]
USF1 (Upstream stimulatory factor 1) induces transcription of [this gene product] [ExTRI, NTNU.Curated; PMID 11606591]
USF2 (Upstream stimulatory factor 2) induces transcription of [this gene product] [ExTRI, NTNU.Curated; PMID 11606591]

Intercellular roles and location: intracellular, receptor

Target: SPEG
Identifier: Q15772
Protein name: Striated muscle preferentially expressed protein kinase